Organism: Homo sapiens
Source: PhosphoSitePlus regulatory sites

Modified sites with a known effect (2):
- K366 acetylation: KQDKKNQkPSEAKKV | function: molecular association, regulation | process: carcinogenesis, induced; cell motility, induced; transcription, induced | protein binding: TWIST1 (induced); BRD4 (induced) | other binding: DNA (induced) | PMID 30154425
- K371 acetylation: NQKPSEAkKVEMYKQ | function: molecular association, regulation | process: carcinogenesis, induced; cell motility, induced; transcription, induced | protein binding: TWIST1 (induced); BRD4 (induced) | other binding: DNA (induced) | PMID 30154425

Protein: SPZ1 (spermatogenic leucine zipper 1)
UniProt: Q9BXG8
